Double feedback loop mediated by microRNA-23a/27a/24-2 regulates M1 versus M2 macrophage polarization and thus regulates cancer progression
A double feedback loop mediated by microRNA-23a/27a/24-2 regulates M1 versus M2 macrophage polarization and thus regulates cancer progression. Sisi Ma, et al. Oncotarget. 2016 Mar 22;7(12):13502-13519. PMC4924657, F8

. The signal pathway consists of the miR-23a cluster and important regulators during M1 and M2 polarization.

Candidate Homo sapiens genes, from OCR of the figure and alias matching: IL4, JAK1, STAT6, IRF4, ARG1
